Organism: Homo sapiens

Ligands in cell-cell communication lists:
- CCL18 (pulmonary and activation-regulated / PARC): listed by Kirouac 2010
- CXCL14 (MIP-2gamma / BRAK): listed by Kirouac 2010
- Follistatin (FST): listed by Kirouac 2010
- Galactosidase, beta 1 (GLB1): listed by Kirouac 2010
- Plasminogen (PLG): listed by Kirouac 2010
- Thrombospondin 1 (TSP1): listed by Kirouac 2010
- Thymopoietin (TMPO): listed by Kirouac 2010
- Tumor necrosis factor (ligand) superfamily, member 12 (TNFSF12 / TWEAK): listed by Kirouac 2010
- growth differentiation factor 15 (GDF15): listed by Kirouac 2010
- heparin-binding EGF-like growth factor (HBEGF): listed by Kirouac 2010
- leukocyte cell-derived chemotaxin 2 (LECT2): listed by Kirouac 2010
- neuregulin 1 (NRG1 / glial growth factor 1): listed by Kirouac 2010
- neuregulin 2 (NRG2): listed by Kirouac 2010
- neuregulin 3 (NRG3): listed by Kirouac 2010
- neuregulin 4 (NRG4): listed by Kirouac 2010
- neuritin 1 (NRN1): listed by Kirouac 2010
- secreted protein, acidic, cysteine-rich (SPARC / (osteonectin): listed by Kirouac 2010

Receptor: ???